MNXR204457: reaction in the MetaNetX namespace

Reaction: Core 4 (MNXM1563936) [side 1] = Core 4 (MNXM1563936) [side 2]
Mass and charge balanced. Transport between compartments.
Compounds:
- Core 4 (MNXM1563936; vmhM:core4), C24H40N3O15*, charge 0, SMILES [*][C@H]1O[C@H](CO[C@@H]2O[C@H](CO)[C@@H](O)[C@H](O)[C@H]2NC(C)=O)[C@H](O)[C@H](O[C@@H]2O[C@H](CO)[C@@H](O)[C@H](O)[C@H]2NC(C)=O)[C@H]1NC(C)=O

The same reaction in each source database:
- VMH CORE4t: Core 4 [Golgi] => Core 4 [extracellular]
- VMH CORE4tex: Core 4 [extracellular] => Core 4 [periplasm]
